Papaverine (cpd03942) in ModelSEED biochemistry

formula C20H21NO4, charge 0, mass 339.0; SMILES COc1ccc(Cc2nccc3cc(OC)c(OC)cc23)cc1OC; InChIKey XQYZDYMELSJDRZ-UHFFFAOYSA-N

Synonyms: 1-(3,4-dimethoxybenzyl)-6,7-dimethoxyisoquinoline; n-methyltetrahydropapaverine

KEGG C06533; MetaCyc CPD-15742

Formed in:
- Acceptor + dihydropapaverine <=> Papaverine + Donor-H2 (rxn45434)
Consumed in:
- Papaverine => N-Norreticuline (rxn12103)